Organism: Pseudomonas aeruginosa PAO1
Location: Cytoplasmic
General function: protein folding, protein peptidyl-prolyl isomerization
Specific function: peptidyl-prolyl cis-trans isomerase activity, cis-trans isomerase activity

Protein: peptidyl-prolyl cis-trans isomerase B PPIase B; Rotamase B (ppiB, PA1793); also called cypB